Pathway: D-alanine biosynthesis
Organism: Streptococcus pneumoniae (strain Taiwan19F-14)

Class: Amino-acid biosynthesis

Sub-pathway: D-alanine from L-alanine
Step 1 of 1: Alanine racemase, gene alr (SPT_1636), UniProt C1CSV9, EC 5.1.1.1
  L-alanine = D-alanine [RHEA:20249]
  Cofactors: pyridoxal 5'-phosphate
  Function: Catalyzes the interconversion of L-alanine and D-alanine. May also act on other amino acids.
  Evidence for the pathway: by sequence model
